Ranitidine
Cavia porcellus, Comparative Toxicogenomics Database, MeSH D011899

Interactions in context:
- [Diphenhydramine co-treated with Ranitidine] results in decreased activity of HRH1 protein (PMID 16344897)
- [Diphenhydramine co-treated with Ranitidine] results in decreased activity of HRH2 protein (PMID 16344897)
